# Penicillin skeleton group
KEGG drug group DG01713

[Class]
- Antibacterial
- DG01710  beta-Lactam antibiotic

[Members]
- Penicillin
- DG00517  Ampicillin
- D00204  Ampicillin (USP/INN); Anhydrous ampicillin (JP18)
- D01251  Ampicillin hydrate (JP18)  <JP/US>
- D02119  Ampicillin sodium (JP18/USP)  <JP/US>
- D07570  Ampicillin benzathine
- DG00518  Pivampicillin
- D08396  Pivampicillin (INN)
- D02508  Pivampicillin hydrochloride (USAN)
- D05520  Pivampicillin pamoate (USAN)
- D05521  Pivampicillin probenate (USAN)
- DG00519  Carbenicillin
- D07614  Carbenicillin (INN)
- D02190  Carbenicillin disodium (USP); Carbenicillin sodium (JAN)
- D03387  Carbenicillin potassium (USAN)
- DG00520  Amoxicillin
- D07452  Amoxicillin (INN)
- D00229  Amoxicillin (USP); Amoxicillin hydrate (JP18); Amoxicilline (INN)  <JP/US>
- D02925  Amoxicillin sodium (USAN)
- DG00521  Carindacillin
- D07621  Carindacillin (INN)
- D01283  Carbenicillin indanyl sodium (USP); Carindacillin sodium (JAN)
- DG00522  Bacampicillin
- D07487  Bacampicillin (INN)
- D00927  Bacampicillin hydrochloride (JP18/USAN)  <JP>
- D04020  Epicillin (USAN/INN)
- DG00523  Pivmecillinam
- D02889  Pivmecillinam (INN)
- D01499  Pivmecillinam hydrochloride (JP18)  <US>
- DG00524  Azlocillin
- D02339  Azlocillin (USAN/INN)
- D03039  Azlocillin sodium
- DG00525  Mezlocillin
- D05021  Mezlocillin (USAN/INN)
- D02221  Mezlocillin sodium (JAN)
- D05022  Mezlocillin sodium (USP)
- D02888  Amdinocillin (USAN); Mecillinam (INN)
- DG00526  Piperacillin
- D08380  Piperacillin (INN)
- D00466  Piperacillin sodium (JP18/USP)  <JP>
- D02251  Piperacillin (USP); Piperacillin hydrate (JP18)
- DG00527  Ticarcillin
- D08593  Ticarcillin (INN)
- D02241  Ticarcillin disodium (USP); Ticarcillin sodium (JAN)
- D06137  Ticarcillin cresyl sodium (USAN)
- D06138  Ticarcillin monosodium (USP)
- DG00528  Metampicillin
- D07234  Metampicillin (INN)
- D08191  Metampicillin sodium
- DG00529  Talampicillin
- D08557  Talampicillin (INN)
- D02201  Talampicillin hydrochloride (JP18/USAN)
- DG00530  Sulbenicillin
- D08534  Sulbenicillin (INN)
- D01489  Sulbenicillin sodium (JP18)
- DG00531  Temocillin
- D06064  Temocillin (USAN)
- D08567  Temocillin disodium salt
- DG00532  Hetacillin
- D01074  Hetacillin (USAN/INN)
- D02203  Hetacillin potassium (JAN/USAN)
- DG00533  Aspoxicillin
- D07469  Aspoxicillin (JAN/INN)
- D02504  Aspoxicillin hydrate (JP18)
- DG00534  Benzylpenicillin
- D02336  Benzylpenicillin (INN)
- D01053  Penicillin G potassium (USP); Benzylpenicillin potassium (JP18)  <JP/US>
- D02157  Penicillin G benzathine (USP); Benzylpenicillin benzathine hydrate (JP18)  <JP/US>
- D02461  Penicillin G procaine (USP)
- D05408  Penicillin G sodium (USP)  <US>
- D07712  Clemizole penicillin (INN)
- DG00535  Phenoxymethylpenicillin
- D05411  Penicillin V (USP); Phenoxymethylpenicillin (INN)
- D00497  Penicillin V potassium (USP); Phenoxymethylpenicillin potassium (JAN)  <US>
- D02405  Penicillin V benzathine (USP)
- D02506  Phenoxymethylpenicillin benzathine (JAN)
- D05413  Penicillin V hydrabamine (USP)
- D08360  Phenoxymethylpenicillin calcium
- DG00536  Propicillin
- D08438  Propicillin (BAN)
- D01649  Propicillin potassium (JAN)
- DG00537  Azidocillin
- D07235  Azidocillin (INN)
- D07484  Azidocillin sodium salt
- DG00538  Pheneticillin
- D08350  Pheneticillin (INN)
- D01178  Phenethicillin potassium (JP18)
- D05406  Penamecillin (USAN/INN)
- DG00539  Clometocillin
- D07236  Clometocillin (INN)
- D07735  Clometocillin potassium
- DG00540  Dicloxacillin
- D02348  Dicloxacillin (USAN/INN)
- D02137  Dicloxacillin sodium (USP); Dicloxacillin sodium hydrate (JP18)  <US>
- DG00541  Cloxacillin
- D07733  Cloxacillin (INN)
- D02231  Cloxacillin sodium (USP); Cloxacillin sodium hydrate (JP18)
- D03571  Cloxacillin benzathine (USP)
- D02196  Methicillin sodium (USAN); Meticillin sodium (JAN)
- DG00542  Oxacillin
- D08307  Oxacillin (INN)
- D00929  Oxacillin sodium (JAN/USP)  <US>
- DG00543  Flucloxacillin
- D04196  Floxacillin (USAN); Flucloxacillin (INN)
- D01249  Flucloxacillin sodium (JAN)
- D07965  Flucloxacillin sodium salt
- D08017  Flucloxacillin magnesium
- DG00544  Nafcillin
- D08242  Nafcillin (INN)
- D00928  Nafcillin sodium (USP)  <US>
- DG00545  Sulbactam
- D08533  Sulbactam (INN)
- D02223  Sulbactam sodium (JP18/USP)
- D03705  Sulbactam benzathine (USAN)
- D03706  Sulbactam pivoxil (USAN)
- DG00546  Tazobactam
- D00660  Tazobactam (JP18/USP/INN)
- D03707  Tazobactam sodium (JAN/USAN)
- DG00547  Sultamicillin
- D05972  Sultamicillin (USAN/INN)
- D01668  Sultamicillin tosilate hydrate (JP18)  <JP>
- DG00443  Carfecillin
- C11752  Carfecillin
- D02199  Carbenicillin phenyl sodium (USAN); Carfecillin sodium (JAN)
- DG01432  Lenampicillin
- D08110  Lenampicillin (INN)
- D01696  Lenampicillin hydrochloride (JP18)
- D01214  Tobicillin (JAN/INN)
- D01334  Cyclacillin (USAN); Ciclacillin (JP18/INN)
- D02415  Apalcillin sodium (USAN)
- D04270  Fumoxicillin (USAN/INN)
- D04719  Levopropylcillin potassium (USAN)
- D05494  Pirbenicillin sodium (USAN)
- D05496  Piridicillin sodium (USAN)
- D05805  Sarmoxicillin (USAN/INN)
- D05806  Sarpicillin (USAN)
- D05974  Suncillin sodium (USAN)
- D06113  Thiphencillin potassium (USAN)
- D08329  Penethamate hydriodide (BAN)
- Carbapenem
- DG00591  Meropenem
- D08185  Meropenem (INN)
- D02222  Meropenem (USP); Meropenem hydrate (JP18)  <JP/US>
- DG00592  Ertapenem
- D07908  Ertapenem (INN)
- D04049  Ertapenem sodium (USAN)  <US>
- DG00593  Doripenem
- D03895  Doripenem (USAN/INN)
- D01836  Doripenem hydrate (JP18)  <JP>
- D01057  Biapenem (JAN/USAN/INN)  <JP>
- DG03012  Tebipenem pivoxil
- D09598  Tebipenem pivoxil (JAN/USAN/INN)  <JP>
- D11421  Tebipenem pivoxil hydrobromide (USAN)
- DG01212  Imipenem
- D04515  Imipenem (INN)
- D00206  Imipenem (USP); Imipenem hydrate (JP18)
- D01048  Panipenem (JP18/INN)
- D01058  Lenapenem hydrochloride hydrate (JAN)
- D09022  Tomopenem (USAN/INN)
- D09658  Razupenem (USAN/INN)
- D09849  Ritipenem acoxil hydrate (JAN)
- Penem
- DG00594  Faropenem
- D01839  Faropenem sodium hydrate (JP18)  <JP>
- D08919  Faropenem medoxomil (USAN)
- DG01213  Sulopenem
- D05969  Sulopenem (USAN/INN)
- D09672  Sulopenem etzadroxil (USAN)
- Clavam
- DG01261  Clavulanic acid
- D07711  Clavulanic acid (INN)
- D02370  Clavulanate potassium (JP18/USP)
